IDH3A (HGNC:5384)
Organism: Homo sapiens
Type: Gene Ontology causal activity model

Other statements:
- IDH3A (part of isocitrate dehydrogenase complex (NAD+)) [direct assay: PMID 28139779]

Gene products: IDH3A